Tryptophan metabolism in Kluyveromyces lactis NRRL Y-1140
Subsystem of OptFlux repository model iOD907, a genome-scale metabolic model of Kluyveromyces lactis NRRL Y-1140. It holds 1 reaction and 2 genes.

1. R00684 C3 (L-Tryptophan+2-Oxoglutarate<=>Indolepyruvate+L-Glutamate) (01542), EC 2.6.1.27
   C00026 2-Oxoglutarate + C00078 L-Tryptophan <=> C00025 L-Glutamate + C00331 Indolepyruvate  (cytoplasmic)
   Genes: ARO8A_KLULA_KLLA0F10021g or ARO8_KLULA_KLLA0A04906g

Genes: ARO8A_KLULA_KLLA0F10021g, ARO8_KLULA_KLLA0A04906g